# Zur regulon

Organism: Mycobacterium smegmatis str. MC2 155
Source: RegPrecise 3
Regulator type: Transcription factor
Regulation mode: repressor
Size: 15 genes in 6 operons
Method: comparative genomics reconstruction; positions are relative to the first gene's start codon

Regulated operons:
- yciC2. Sites: TAACGATAACCGTTTGCATTA at -76 (score 5.3); TATTGAAAATCATTTTCGATA at -30 (score 6.1). Genes: yciC2 (MSMEG_6048): Putative metal chaperone, involved in Zn homeostasis, GTPase of COG0523 family.
- znr-zur. Site: TAATGAAAACGATTTCCAATT at -20 (score 6). Genes: znr (MSMEG_4486): Zinc homeostasis transcriptional regulator Znr, ArsR family; zur (MSMEG_4487): Zinc homeostasis transcriptional regulator Zur, Fur family.
- rpmB1-rpmG1-rpsN2-rpsR1. Site: TATTGAAAACGATTGTCATTA at -55 (score 6.3). Genes: rpmB1 (MSMEG_6068): 50S ribosomal protein L28; rpmG1 (MSMEG_6067): 50S ribosomal protein L33; rpsN2 (MSMEG_6066): SSU ribosomal protein S14p; rpsR1 (MSMEG_6065): 30S ribosomal protein S18.
- yciC-rpmE2. Site: TAATGACAATCGTTTTCAATA at -54 (score 6.3). Genes: yciC (MSMEG_6069): Putative metal chaperone, involved in Zn homeostasis, GTPase of COG0523 family; rpmE2 (MSMEG_6070): 50S ribosomal protein L31.
- znuA-znuC-znuB. Sites: TATCGAAAATGATTTTCAATA at -90 (score 6.1); TAATGCAAACGGTTATCGTTA at -44 (score 5.3). Genes: znuA (MSMEG_6047): Zinc ABC transporter, periplasmic-binding protein ZnuA; znuC (MSMEG_6046): Zinc ABC transporter, ATP-binding protein ZnuC; znuB (MSMEG_6045): Zinc ABC transporter, inner membrane permease protein ZnuB.
- znuC2-bluB-lamB. Site: TAATGATAATCGTTTTCAAAA at -31 (score 5.9). Genes: znuC2 (MSMEG_6052): Zinc ABC transporter, ATP-binding protein ZnuC; bluB (MSMEG_6053): Cobalamin biosynthesis protein BluB @ 5,6-dimethylbenzimidazole synthase, flavin destructase family; lamB (MSMEG_6054): Conserved hypothetical protein (LamB/YcsF).

Biological process: Zinc homeostasis
Effector: Zinc ion, (Zn2+)
Regulator family: FUR
Regulator locus tag: MSMEG_4487
Regulog: Zur - Mycobacteriaceae
